Olfr299 (MGI:MGI:3030133)
Organism: Mus musculus
Type: Gene Ontology causal activity model

Annotated activities:
- Or14c43 acts causally upstream of or within G protein-coupled receptor signaling pathway [sequence alignment: PMID 14611657]
- Or14c43 acts causally upstream of or within sensory perception of smell [sequence alignment: PMID 14611657]
- Or14c43 has olfactory receptor activity [sequence alignment: PMID 14611657]
Other statements:
- Or14c43 (located in membrane) [sequence alignment: PMID 14611657]